Olfactory receptors-F51
Signalling relations curated in SPIKE. Organism: Homo sapiens.
Mass Import

Family with members: OR51B6, OR51M1, OR51G1, OR51B2, OR51L1, OR51I2, OR51F1, OR51A7, OR51S1, OR51Q1, OR51B5, OR51I1, OR51F2, OR51V1, OR51A2, OR51E1, OR51T1, OR51A4, OR51G2, OR51E2, OR51B4, OR51D1